Model of the Rcs signalling pathway
The Rcs phosphorelay system is specific to enteric pathogens/commensals and activates ydeI, a gene important for persistent Salmonella infection of mice. Kimberly D. Erickson, et al. Mol Microbiol. ;62(3):883-894. PMC2895427, F1

Model of the Rcs signalling pathway. The sensor kinases, RcsC and RcsD, are activated in vivo by unknown signal(s). RcsC autophosphorylates its receiver domain (shaded oval) and transfers the phosphate to the histidine phosphotransfer domain (white triangle) on RcsD (). RcsD phosphorylates the receiver domain of the response regulator, RcsB (). Phosphorylated RcsB binds DNA as a heterodimer with RcsA or an unknown partner or as a homodimer to activate transcription. A few of the known Rcs-regulated genes (RcsA-dependent and -independent) are listed. Three of the genes activated by RcsB independently of RcsA are ugd, ftsZ () and ydeI, as shown in this article.
